Macrophage polarization
Organism: Homo sapiens
SIGNOR pathway: SIGNOR-M1M2

Macrophages constitute a very heterogeneous population of phagocytic cells, involved in immune-related and non-immune related processes and therefore, depending upon their immediate environment, can have very distinct phenotypes. One of the most popular classification divides activated macrophages into 2 categories: M1, known as "pro-inflammatory" and M2, known as "anti-inflammatory" macrophages. M1s are induced by IFNg, microbial stimuli (such as PAMPs), or cytokines, while M2s are induced by IL4, Il10 and IL13.

Causal relations, from stimulus to outcome:
- IFNG (Interferon gamma) [extracellular] down-regulates the activity of NfKb-p65/p50 (complex) [nuclear factor] (indirect).
  Evidence (PMID 23667107; Mus musculus): Early inhibition of IL-1β expression by IFN-γ is mediated by impaired binding of NF-κB to the IL-1β promoter but is independent of nitric oxide.
- IFNG [extracellular] up-regulates the activity of IFNGR2/INFGR1 (complex) [receptor] by binding.
  Evidence (PMID 23898330; Homo sapiens, macrophage): In the classical model of IFNgamma signaling, dimeric IFNgamma cross-links the IFNGR1 receptor subunit that results in allosteric changes in receptor cytoplasmic domain. This results in movement of JAK2 from receptor subunit IFNGR2 to IFNGR1. The JAKs autophosphorylate and then phosphorylate IFNGR1 cytoplasmic domain. This results in binding, phosphorylation, and dimer formation of STAT1_. The dimeric STAT1_ dissociates from receptor and undergoes nuclear translocation via an intrinsic NLS for specific gene activation
- IFNG [extracellular] increases the expression of SOCS1 by transcriptional regulation (indirect).
  Evidence (PMID 19482358; Homo sapiens): IFN-_ induces socs1 gene expression through an inducible factor
- IL4 (Interleukin-4) [extracellular] up-regulates IL4R [receptor] by binding.
  Evidence (PMID 12704343; Homo sapiens): IL-4R Is a 140-kd protein that binds il-4 with high affinity
  Evidence (PMID 10219247; in vitro): Nterleukin-4 (il-4) is a principal regulatory cytokine during an immune response and a crucial determinant for allergy and asthma. Il-4 binds with high affinity and specificity to the ectodomain of the il-4 receptor alpha chain (il4-bp).
- IL4 [extracellular] up-regulates the activity of IL4R [receptor] by binding.
  Evidence (PMID 18852293; Homo sapiens, macrophage): IL-4 signals through the type I (IL-4Ralpha/common gamma-chain [gammac]) and the type II (IL-4Ralpha/-13Ralpha1) IL-4 receptors, whereas IL-13 utilizes only the type II receptor.
- IL10 (Interleukin-10) [extracellular] up-regulates the activity of IL10RA [receptor] by binding.
  Evidence (PMID 26260587; Homo sapiens, macrophage): IL10 is a classic anti-inflammatory cytokine and its molecular signalling pathway has been well characterized in macrophages and T lymphocytes. Secreted IL10 cytokine binds to the IL10 receptor 1 (IL10R1) on membrane surfaces, and IL10R1 dimerizes with IL10R2 to exert its downstream effects.
- IL10 [extracellular] up-regulates IL10RA [receptor] by binding.
  Evidence (PMID 10347215; Homo sapiens, macrophage, B-lymphocyte): Functionally active il-10 receptors are composed of two distinct subunits. The il-10 receptor ? Chain is a 110-kda polypeptide that plays the dominant role in mediating high affinity ligand binding and signal transduction. The il-10 receptor ? Subunit (also known as crf2_4) is predicted to be a 40-kda polypeptide that is largely required only for signaling
- IL13 (Interleukin-13) [extracellular] up-regulates the activity of IL4R [receptor] by binding.
  Evidence (PMID 19880493; Homo sapiens): IL-4 and IL-13 have overlapping but distinct effects on MFs, dependent on a common IL-4R, with profound changes in the expression of a range of cellular proteins and functions broadly implicated in the regulation of inflammation and repair.
- IL13 [extracellular] up-regulates IL4R [receptor] by binding.
  Evidence (PMID 12704343; Homo sapiens): Both il-4 and il-13 use the IL-4R Chain as a component of their receptors.
- M2_polarization (phenotype) [extracellular] increases the expression of IL10 [extracellular] (indirect).
  Evidence (PMID 22933625): P38 activation contributes to the macrophage phenotype switch in injured muscle, which could elevate production of IL-10 (63), creating positive feedback for the phenotype switch
- PAMPs (stimulus) [extracellular] up-regulates the activity of TLR4 [receptor] (indirect).
  Evidence (PMID 19946286; Homo sapiens, macrophage): The lipopolysaccharide (LPS) of Gram negative bacteria is a wellknown inducer of the innate immune response1. Toll-like receptor (TLR) 4 and myeloid differentiation factor 2 (MD-2) form a heterodimer that recognizes a common pattern in structurally diverse LPS molecules.
- TLR4 (Toll-like receptor 4) [receptor] up-regulates the activity of NfKb-p65/p50 (complex) [nuclear factor] (indirect).
  Evidence (PMID 7635431; Homo sapiens, macrophage): The activation of NF-kB is triggered by different stimuli, eg., lipopolysaccharides (LPSs), muramyl peptides, viruses,e inflammatory cytokines tumor necrosis factor-alpha(TNF-a) and interleukin (IL)-1b, irradiation, and reactive xygen intermediates (H2O2).
- TLR4 [receptor] up-regulates TICAM2 by binding.
  Evidence (PMID 18221795; Homo sapiens): Mappit analysis of early toll-like receptor signalling events.
- TLR4 [receptor] up-regulates the activity of TICAM1 by binding.
  Evidence (PMID 22664090; Mus musculus): To initiate the innate immune response, Toll-like receptors (TLRs) associate with cytoplasmic adaptor proteins through TIR (Toll/interleukin-1 receptor) domain interactions. The four principal signaling adaptor proteins include MyD88, MAL, TRIF and TRAM, and the fifth protein SARM, involved in negative regulation of TLR pathways, is usually considered a part of the TIR domain-containing adaptor protein group
- IL4R (Interleukin-4 receptor subunit alpha) [receptor] up-regulates the activity of JAK2 by phosphorylation.
  Evidence (PMID 18852293; Homo sapiens, macrophage): Downstream intracellular signaling from the IL-4IL-4Rc complex involves activation of the Jak1 and Jak3 kinases, phosphorylation of the Stat6 transcription factor, and activation of the insulin receptor substrate (IRS)-2 and Dok2-signaling intermediates. IL-13 initially binds to IL-13R1 with intermediate affinity, and then heterodimerizes with IL-4R. The IL-13IL-13R1IL-4R complex activates the Tyk2, Jak2, and Jak1 kinases and Stat6.
- IL10RA (Interleukin-10 receptor subunit alpha) [receptor] up-regulates the activity of JAK2 by phosphorylation.
  Evidence (PMID 26260587; Homo sapiens, macrophage): IL10R2 recruits cytoplasmic protein Jak1 followed by phosphorylation of tyrosine at position 705 in the STAT3 (705Y-STAT3) molecule. Phosphorylated STAT3 forms a homodimer, which is then translocated to the nucleus to facilitate transcriptional regulation of target genes.
- IFNGR2/INFGR1 (complex: IFNGR1, IFNGR2) [receptor] up-regulates the activity of JAK2 by binding.
  Evidence (PMID 23898330; Homo sapiens, macrophage): In the classical model of IFNgamma signaling, dimeric IFNgamma cross-links the IFNGR1 receptor subunit that results in allosteric changes in receptor cytoplasmic domain. This results in movement of JAK2 from receptor subunit IFNGR2 to IFNGR1. The JAKs autophosphorylate and then phosphorylate IFNGR1 cytoplasmic domain. This results in binding, phosphorylation, and dimer formation of STAT1_. The dimeric STAT1_ dissociates from receptor and undergoes nuclear translocation via an intrinsic NLS for specific gene activation
- SOCS1 (Suppressor of cytokine signaling 1) down-regulates IFNG [extracellular] (indirect).
  Evidence (PMID 21628332; Homo sapiens): SOCS1 inhibits macrophage responses to IFN-g, and SOCS1-deficient mice develop symptoms of severe systemic autoimmune and inflammatory disease.
- SOCS1 destabilizes JAK2 by ubiquitination.
  Evidence (PMID 14522994; Homo sapiens): Shp-2 regulates socs-1-mediated janus kinase-2 ubiquitination/degradation downstream of the prolactin receptor
- NfKb-p65/p50 (complex: NFKB1, RELA) [nuclear factor] increases the expression of IL4 [extracellular] by transcriptional regulation (indirect).
  Evidence (PMID 15048722; Homo sapiens, T-lymphocyte): We demonstrate that NF-kappa B binds to the IL-4 promoter in vivo upon T cell activation. Inhibition of NF-kappa B nuclear translocation in living cells blocked binding of NF-kappa B to the IL-4 promoter. The data provide first evidence that NF-kappa B is directly involved in IL-4 transcription
- NfKb-p65/p50 (complex) [nuclear factor] up-regulates M1_polarization (phenotype) [extracellular] (indirect).
  Evidence (PMID 30060484; Homo sapiens): The bacterial endotoxin LPS is a known agonist of TLR2 that activates the expression of proinflammatory cytokines and the phosphorylation of MAPKs and NFκB [49]. In addition, the activation of the MAPK and NFκB signaling cascades drive inflammation and macrophage polarization.
- JAK2 (Tyrosine-protein kinase JAK2) up-regulates the activity of STAT6 [nuclear factor] by phosphorylation.
  Evidence (PMID 18852293; Homo sapiens, macrophage): Downstream intracellular signaling from the IL-4IL-4Rc complex involves activation of the Jak1 and Jak3 kinases, phosphorylation of the Stat6 transcription factor, and activation of the insulin receptor substrate (IRS)-2 and Dok2-signaling intermediates. IL-13 initially binds to IL-13R1 with intermediate affinity, and then heterodimerizes with IL-4R. The IL-13IL-13R1IL-4R complex activates the Tyk2, Jak2, and Jak1 kinases and Stat6.
  Evidence (PMID 9852261; Homo sapiens): Stat6 activation is mediated through jak1 and jak2 tyrosine kinases.
- JAK2 up-regulates the activity of STAT3 by phosphorylation at Tyr705 (DPGSAAPyLKTKFIC).
  Evidence (PMID 9575217; Homo sapiens, Hep-G2 cell): Activation of wild type stat3: il-6 treatment causes stat3 recruitment to receptor tyrosine phosphopeptides (gp130) where it is phosphorylated on tyrosine 705 (y) by jak kinase
  Evidence (PMID 9575217; Homo sapiens, Hep-G2 cell): Inactive cytoplasmic STATs are recruited to the activated receptor by docking of the STAT SH2 domain to selected receptor tyrosine phosphopeptides, where they are in turn phosphorylated on a single tyrosine by Jak kinases. Has been identified tyrosine 705 of Stat3 as the likely site of phosphorylation by Jak kinases during signal transduction.
- TICAM2 (TIR domain-containing adapter molecule 2) up-regulates the activity of TICAM1 by binding.
  Evidence (PMID 14519765; Homo sapiens, macrophage): Tram binds trif directly and recruits it to tlr4
- TICAM1 (TIR domain-containing adapter molecule 1) up-regulates the activity of RIPK1 by binding.
  Evidence (PMID 20404851; Homo sapiens): TRIF also recruits the adaptor RIP1 through the distinct RIP homotypic interaction motif. RIP1 undergoes K63-linked polyubiquitination after stimulation by TLR3 agonists, and this modification is required for NF-_B activation.
- STAT3 (Signal transducer and activator of transcription 3) up-regulates IL10 [extracellular] by transcriptional regulation (indirect).
  Evidence (PMID 22378047; Homo sapiens): IL-10 activates STAT3-mediated expression of genes (Il10, Tgfb1, Mrc1) associated with an M2-like phenotype
  Evidence (PMID 28713870; Homo sapiens): These data argue that, in TH2 cells, STAT3 is required for T cell IL-10 production, which in turn reinforces its own expression
- STAT3 up-regulates M2_polarization (phenotype) [extracellular] (indirect).
  Evidence (PMID 10347215; Homo sapiens): The data presented this far show that the JAK-STAT signaling pathway and specifically Stat3 and Jak1 are required for induction of IL-10-dependent anti-inflammatory and developmental responses in macrophages.
- RIPK1 (Receptor-interacting serine/threonine-protein kinase 1) up-regulates MAP3K1 by phosphorylation.
  Evidence (PMID 11369754; Homo sapiens): These findings strongly suggest that rip phosphorylates mekk1 at ser-957 and ser-994.
- RIPK1 up-regulates the activity of MAP3K1 by phosphorylation at Ser970 (HSQCLNSsPLSHHSQ).
  Evidence (PMID 11369754; Homo sapiens): These findings strongly suggest that rip phosphorylates mekk1 at ser-957 and ser-994.
- RIPK1 up-regulates the activity of IKK-complex (complex) by binding.
  Evidence (PMID 10795740; Mus musculus, fibroblast): We found that TNF-R1-mediated IKK activation requires both RIP and TRAF2 proteins. Although TRAF2 or RIP can be independently recruited to the TNF-R1 complex, neither one of them alone is capable of transducing the TNF signal that leads to IKK activation
- STAT6 (Signal transducer and activator of transcription 6) [nuclear factor] up-regulates M2_polarization (phenotype) [extracellular] (indirect).
  Evidence (PMID 22025054; Homo sapiens): IL-4R signals through a JAKSTAT6 pathway, and many of the genes associated with mouse M2 macrophages are regulated by STAT6, including arginase 1 (Arg1), macrophage mannose receptor 1 (Mrc1; also known as Cd206), resistin-like-? (Retnla; also known as Fizz1) and chitinase 3-like 3 (Chi3l3; also known as Ym1).
- STAT6 [nuclear factor] increases the expression of SOCS1 by transcriptional regulation.
  Evidence (PMID 17093501; Homo sapiens): We found that IL-4, like IFN-gamma, induces rapid de novo expression of SOCS-1 in primary macrophages. Induction of SOCS-1 gene expression by IL-4 is STAT6-dependent.
- STAT6 [nuclear factor] down-regulates the activity of NfKb-p65/p50 (complex) [nuclear factor] by binding.
  Evidence (PMID 10982806; Homo sapiens, macrophage): STAT6 mediates suppression of STAT1 and NF-kB-dependent transcription by distinct mechanisms. Both processes are dependent upon the STAT6 transactivation domain and may involve sequestration of necessary but different transcriptional coactivator proteins. These two suppressive mechanisms are controlled differentially by the nature of the STAT6 DNA-binding site
- STAT6 [nuclear factor] increases the expression of PPARG [nuclear factor] by transcriptional regulation (indirect).
  Evidence (PMID 20508200; Homo sapiens, macrophage): Phosphorylated STAT6 dimerizes and translocates to the nucleus where it induces the expression of its target genes, including markers (Arg1, Chi3l3, Mrc1, Mgl1, and Retnla) and regulators (Pparalpha, Ppargamma and PGC-1?) of alternative activation.
- STAT6 [nuclear factor] down-regulates the activity of PPARG [nuclear factor] (indirect).
  Evidence (PMID 24948596; Mus musculus): IL-4 was shown to inhibit lipid accumulation in adipose tissue by a mechanism that includes activation of Stat6, which suppresses PPARα transcriptional activity
- STAT6 [nuclear factor] increases the expression of KDM6B by transcriptional regulation (indirect).
  Evidence (PMID 19567879; Homo sapiens): We demonstrate that IL-4dependent Jmjd3 expression is mediated by STAT6, a major transcription factor of IL-4mediated signaling. After IL-4 stimulation, activated STAT6 is increased and binds to consensus sites at the Jmjd3 promoter.
- KDM6B (Lysine-specific demethylase 6B) down-regulates M1_polarization (phenotype) [extracellular] (indirect).
  Evidence (PMID 22378047; Homo sapiens): IL-4-induced c-Myc activity controls a subset of M2-associated genes. IL-4 also induces the M2-polarizing JMJD3-IRF4 axis to inhibit IRF5-mediated M1 polarization.
- KDM6B up-regulates M2_polarization (phenotype) [extracellular] (indirect).
  Evidence (PMID 22378047; Homo sapiens): IL-4-induced c-Myc activity controls a subset of M2-associated genes. IL-4 also induces the M2-polarizing JMJD3-IRF4 axis to inhibit IRF5-mediated M1 polarization.
- KDM6B increases the expression of IRF4 [nuclear factor] by transcriptional regulation.
  Evidence (PMID 22025054; Homo sapiens, macrophage): JMJD3 seems to function by controlling expression of the transcription factor IRF4, which in turn is required for M2 polarization of macrophages in vitro and in vivo. Although this pathway is strongly supported by genetic.
- MAP3K1 (Mitogen-activated protein kinase kinase kinase 1) up-regulates the activity of STAT3 by phosphorylation at Ser727 (NTIDLPMsPRTLDSL).
  Evidence (PMID 17563747; Homo sapiens): Phosphorylation of s727 induces pin1 binding which increases transcription. Pin1 binding increases stat3 interaction with p300 and dna.
- MAP3K1 up-regulates the activity of MAP2K4 by phosphorylation at Thr261 (LVDSIAKtRDAGCRP).
  Evidence (PMID 9712898; Homo sapiens): The gck-ctd-mekk1 interaction is sufficiently stable to support mekk1 s phosphorylation of its substrate, sek1
  Evidence (PMID 9712898; Homo sapiens): The gck-ctd-mekk1 interaction is sufficiently stable to support mekk1 s phosphorylation of its substrate, SEK1
- IKK-complex (complex: IKBKB, CHUK, IKBKG) up-regulates NfKb-p65/p50 (complex) [nuclear factor] by phosphorylation.
  Evidence (PMID 19609947; Homo sapiens, HEK-293 cell): Our data suggest that the stimulation of nfkb by akt is dependent on the phosphorylation of p65 at s534, mediated by ikk (ikb kinase) alfa and beta.
  Evidence (PMID 15489227; Homo sapiens): Chromatographic fractionation of cell extracts allowed the identification of two distinct enzymatic activities phosphorylating ser-536. Peak 1 represents an unknown kinase, whereas peak 2 contained ikkalpha, ikkbeta, ikkepsilon, and tbk1. collectively, our results provide evidence for at least five kinases that converge on ser-536 of p65 and a novel function for this phosphorylation site in the recruitment of components of the basal transcriptional machinery to the interleukin-8 promoter.
- PPARG (Peroxisome proliferator-activated receptor gamma) [nuclear factor] up-regulates M2_polarization (phenotype) [extracellular] (indirect).
  Evidence (PMID 17681149; Homo sapiens): This mechanism is mainly operative in native monocytes that, in the presence of an appropriate M2 stimulus such as IL-4, can be primed by PPARg ligands to an enhanced M2 phenotype.
- PPARG [nuclear factor] represses the expression of NfKb-p65/p50 (complex) [nuclear factor] (indirect).
  Evidence (PMID 17681149; Homo sapiens, macrophage): Transcriptional repression of inflammatory response genes occurs by negative interference of PPARg with the nuclear factor kB (NF-kB), signal transducer and activator of transcription (STAT), and activating protein 1 (AP-1) signaling pathways
- PPARG [nuclear factor] down-regulates STAT3 (indirect).
  Evidence (PMID 17681149; Homo sapiens, macrophage): Transcriptional repression of inflammatory response genes occurs by negative interference of PPARg with the nuclear factor kB (NF-kB), signal transducer and activator of transcription (STAT), and activating protein 1 (AP-1) signaling pathways
- MAP2K4 (Dual specificity mitogen-activated protein kinase kinase 4) up-regulates the activity of MAPK8 by phosphorylation at Thr183 (AGTSFMMtPYVVTRY), Tyr185 (TSFMMTPyVVTRYYR).
  Evidence (PMID 9724739; Homo sapiens, HEK-293 cell): MKK4/7, in turn, phosphorylates JNK on residues 183 and 185 (17 –20). Activated JNK phosphorylates its substrates, c-Jun, ATF2, ELK1, and p53
  Evidence (PMID 11062067; in vitro): Stress-activated protein kinase 1 (SAPK1), also called c-Jun N-terminal kinase (JNK), becomes activated in vivo in response to pro-inflammatory cytokines or cellular stresses. Its full activation requires the phosphorylation of a threonine and a tyrosine residue in a Thr-Pro-Tyr motif, which can be catalysed by the protein kinases mitogen-activated protein kinase kinase (MKK)4 and MKK7. Here we report that MKK4 shows a striking preference for the tyrosine residue (Tyr-185), and MKK7 a striking preference for the threonine residue (Thr-183) in three SAPK1/JNK1 isoforms tested (JNK1 alpha 1, JNK2 alpha 2 and JNK3 alpha 1).
- IRF4 (Interferon regulatory factor 4) [nuclear factor] up-regulates M2_polarization (phenotype) [extracellular] (indirect).
  Evidence (PMID 22378047; Homo sapiens): IL-4-induced c-Myc activity controls a subset of M2-associated genes. IL-4 also induces the M2-polarizing JMJD3-IRF4 axis to inhibit IRF5-mediated M1 polarization.
  Evidence (PMID 20729857; Homo sapiens): We found Irf4 to be one of the direct targets of Jmjd3-mediated demethylation. Finally, we found that Irf4 is a transcription factor crucial for the induction of M2 macrophage responses.
- IRF4 [nuclear factor] increases the expression of IL4 [extracellular] by transcriptional regulation (indirect).
  Evidence (PMID 11956291; Homo sapiens, T-lymphocyte): IRF4 synergizes with NFATc2 and the IL-4-inducing transcription factor, c-maf, to augment IL-4 promoter activity as well as to elicit significant levels of endogenous IL-4 production
- IRF4 [nuclear factor] down-regulates M1_polarization (phenotype) [extracellular] (indirect).
  Evidence (PMID 22378047; Homo sapiens): IL-4-induced c-Myc activity controls a subset of M2-associated genes. IL-4 also induces the M2-polarizing JMJD3-IRF4 axis to inhibit IRF5-mediated M1 polarization.
- MAPK8 (Mitogen-activated protein kinase 8) down-regulates STAT6 [nuclear factor] by phosphorylation at Ser707 (IPPYQGLsPEESVNV).
  Evidence (PMID 21123173; Homo sapiens): Deactivation of stat6 through serine 707 phosphorylation by jnk.
- MAPK8 up-regulates the activity of STAT3 by phosphorylation at Ser727 (NTIDLPMsPRTLDSL).
  Evidence (PMID 23255093; Homo sapiens, BEAS-2B cell): Transfection of the cells with sirna specific for jnk1 revealed that jnk silencing reduced serine727 phosphorylation of stat3,
- MAPK8 down-regulates the activity of PPARG [nuclear factor] by phosphorylation at Ser112 (AIKVEPAsPPYYSEK).
  Evidence (PMID 9030579; Homo sapiens): The a/b domain of human ppargamma1 was phosphorylated in vivo, and this was abolished either by mutation of serine 84 to alanine (s84a) or coexpression of a phosphoprotein phosphatase. In vitro, this domain was phosphorylated by erk2 and jnk, and this was markedly reduced in the s84a mutant. Thus, phosphorylation of a mitogen-activated protein kinase site in the a/b region of ppargamma inhibits both ligand-independent and ligand-dependent transactivation functions.

Genes: CHUK, IFNG, IFNGR1, IFNGR2, IKBKB, IKBKG, IL10, IL10RA, IL13, IL4, IL4R, IRF4, JAK2, KDM6B, MAP2K4, MAP3K1, MAPK8, NFKB1, PPARG, RELA, RIPK1, SOCS1, STAT3, STAT6, TICAM1, TICAM2, TLR4